A KEGG ortholog group

## Modules
  Multidrug resistance, efflux pump MexJK-OprM (M00642)

Name of this ortholog: TetR/AcrR family transcriptional regulator, mexJK operon transcriptional repressor
KEGG ortholog K18301
Symbol: mexL

## Genes in model organisms
  Pseudomonas aeruginosa PAO1: PA3678
